Yersinia YopK to NLRC4 Inflammasome signaling pathway
KEGG network element N00865, Homo sapiens
Type: Pathogen

[Definition]
YopK -| (NLRC4+PYCARD)

[Steps]
Step 1: YopK (yopQ) inhibits (NLRC4+PYCARD).

[Perturbants]
* K23477 (YopK)  yopQ; protein YopQ

[Genes]
* NLRC4; NLR family CARD domain containing 4 (GeneID 58484)
* PYCARD; PYD and CARD domain containing (GeneID 29108)

[Network maps]
* NLR signaling (nt06521)
* Yersinia (nt06183)

[Pathways]
* Yersinia infection (hsa05135)

[Diseases]
* Plague (H00297)
* Yersiniosis (H00298)

[References]
* Brodsky IE et al. A Yersinia effector protein promotes virulence by preventing inflammasome recognition of the type III secretion system. Cell Host Microbe 7:376-87 (2010) PMID:20478539
